Scheme of the general biosynthetic pathway of SAB in S
Genome-Wide Identification and Characterization of Salvia miltiorrhiza Laccases Reveal Potential Targets for Salvianolic Acid B Biosynthesis. Qing Li, et al. Front Plant Sci. 2019;10:435. PMC6463009, F1

Scheme of the general biosynthetic pathway of SAB in S. miltiorrhiza.
